Cerebrovascular disease (stroke)
Key event 1875, AOP-Wiki

Level of organisation: Organ
Taxa (evidence): human
Life stages: Adult, Old Age
Sex: Male, Female

Part of:
- Binding of Sars-CoV-2 spike protein to ACE 2 receptors expressed on pericytes leads to disseminated intravascular coagulation resulting in cerebrovascular disease (stroke) (AOP 395, as adverse outcome)

How it works:
A stroke or cerebrovascular disease (CVD) is the result of an acute disruption of the cerebral perfusion or vasculature (Khaku and Tadi, 2020). The majority of strokes are of ischemic origin and only a small percent of hemorrhagic origin. Ischemic stroke can be further characterised into embolic, thrombotic, and lacunar.
Lacunar strokes result from disruption of the small penetrating branches of the middle cerebral artery, vertebral or basilar artery or the lenticulostriate vessels. Most common causes of lacunar strokes include microemboli and fibrinoid necrosis secondary to vasculitis.
Hemorrhagic etiologies can be from aneurysm rupture, arteriovenous malformations, venous angiomas, bleeding due to drugs.
In general, the common risk factors for stroke include hypertension, diabetes, smoking, obesity, atrial fibrillation, and drug use.
Patients with CVD can show any of the following symptoms
- Disturbance of consciousness (e.g. not alert and responsive, arouses to noxious stimuli, comatose…)
- Language difficulties in fluency, naming, comprehension and repetition
- Dysarthria (slurring)
- Motor deficits (e.g. subtle arm weakness)
- Visual field deficits
- Eye movement abnormalities
- Facial paralysis
- Ataxia
- Nausea,
- Vomiting
- Vertigo
Based on the symptoms, the localisation of the stroke in brain areas can be diagnosed and also support the categorisation to the following stroke syndromes: a) Anterior Cerebral Artery (ACA) Infarction, b) Middle Cerebral Artery (MCA) Infarction, c) Posterior Cerebral Artery (PCA) Infarction and c) Cerebellar Infarction.

How it is measured or detected:
It is detected by clinical examination stat non-contrasted head computed tomogram (CT) or a combination of head CT, CT Angiography, and perfusion imaging (Khaku and Tadi, 2020).

References:
Khaku AS, Tadi P. (2020) Cerebrovascular Disease. In: StatPearls. Treasure Island (FL): StatPearls Publishing; 2020 Jan-. Available from: https://www.ncbi.nlm.nih.gov/books/NBK430927/